Pathway figure: Cephalic phase insulin release: A review of its mechanistic basis and variability in humans
Paper: Cephalic phase insulin release: A review of its mechanistic basis and variability in humans. Alexa J Pullicin, et al. Physiol Behav. ;239:113514-113514. PMC8440382, F3

Caption: In the oral cavity, salivary α-amylase catalyzes the hydrolysis of starch to produce maltopolysaccharides (MPS) and maltooligosaccharides (MOS), then the subsequent end products maltotriose and maltose. These saccharides, as well as other digestible sugars from the diet, are further hydrolyzed to monosaccharides by taste cell-expressed α-glucosidases. Sugars are thought to activate at least two distinct signaling pathways. One pathway is activated by the binding of sugars or nonnutritive sweeteners to a G protein-coupled receptor, T1R2+T1R3; this in turn activates the inositol trisphosphate (IP3) signaling cascade, resulting in neurotransmitter (ATP) release. Another pathway (inset), identified in mice, is thought to be activated when glucose diffuses through SGLT1 or one of the GLUTs in the cell membrane, and is then metabolized, yielding ATP. The ATP binds to KATP channels and blocks K+ efflux; this causes membrane depolarization and neurotransmitter release, which sends signals to the nucleus of the solitary tract (NST) in the brainstem. These two pathways are thought to operate in distinct populations of taste cells ().
